# 4-hydroxyphenylacetate:CoA ligase (AMP-forming)
KEGG reaction R02699

## Equation
ATP + 4-Hydroxyphenylacetate + CoA <=> AMP + Diphosphate + 4-Hydroxyphenylacetyl-CoA

## Compounds
- ATP (C00002, C10H16N5O13P3)
- CoA (C00010, C21H36N7O16P3S)
- Diphosphate (C00013, H4P2O7)
- AMP (C00020, C10H14N5O7P)
- 4-Hydroxyphenylacetate (C00642, C8H8O3)
- 4-Hydroxyphenylacetyl-CoA (C05338, C29H42N7O18P3S)

## Substrate-product pairs
- CoA / 4-Hydroxyphenylacetyl-CoA (RC00004)
- 4-Hydroxyphenylacetate / 4-Hydroxyphenylacetyl-CoA (RC00014)

## Pathways
- Tyrosine metabolism (map00350)

## Enzymes
- (EC 6.2.1.-)
